Candidate Homo sapiens genes, from OCR of the figure and alias matching: PIEZO1, PIEZO2, SRC, RAB5C, SLIT2, YAP1, RHO, ROBO1

Caption: Pathophysiological Roles and Mechanistic Pathways of Piezo Ion Channels in Digestive System Cancers. (a) Hepatocellular carcinoma (HCC): Piezo1 expression is up-regulated in HCC and promotes tumor progression by integrating mechanical cues with signaling pathways related to invasion, angiogenesis, and metastasis. Mechanistically, Piezo1 activates the FAK/Src/Arg/cortactin axis to induce invasive pseudopodia, and enhances Rab5c-mediated TGF-β signaling as well as HIF-1α-induced VEGF expression. (b) Gastric cancer: Helicobacter pylori infection and hypoxic stress up-regulate Piezo expression, which subsequently activates the NF-κB–YAP1–CTGF axis, Rho GTPases, and HIF-1α signaling. These events contribute to increased immune cell infiltration, fibrosis, and cellular invasiveness. Trefoil factor family 1 (TFF1) and other downstream molecules further modulate tumor progression. (c) Colorectal cancer: Piezo1 is predominantly expressed in colorectal cancer stem cells (CCSCs) and enhances metastatic behavior via the Ca2+/NFAT1 pathway and mitochondrial calcium uniporter (MCU)-dependent mitochondrial dysfunction. Piezo2 promotes proliferation and migration via the SLIT2-ROBO1-VEGFC axis. Both channels support cell survival under hypoxia and contribute to tumor aggressiveness and therapeutic resistance. These findings collectively underscore the central role of Piezo channels in tumorigenesis, metastasis, immune modulation, and stromal interaction across digestive system cancers, highlighting their potential as diagnostic markers and therapeutic targets
Paper: Piezo ion channels in the digestive system: Mechanotransduction pathways and therapeutic targeting strategies. Xiangyun Yan, et al. Genes Dis. 2026 Sep;13(5). PMC13214250, F3
Pathway figure: Pathophysiological Roles and Mechanistic Pathways of Piezo Ion Channels in Digestive System Cancers
